# The Viral Small Hydrophobic Viroporin (V-SH) Family (TC 1.A.68)

Transporter Classification Database family. Class 1: Channels/Pores; subclass 1.A: α-Type Channels.

The small hydrophobic (SH) protein from the human respiratory syncytial virus (hRSV) is a glycoprotein of 64 amino acids with one putative TMS and channel activity. Although SH proteins are important for viral infectivity, their exact roles during viral infection are not clear. Gan et al., 2008 studied the secondary structure, orientation, and oligomerization of the transmembrane domain of SH (SH-TM) in the presence of lipid bilayers. Only one oligomer, a pentamer, was observed.

Conductance studies of SH-TM demonstrated ion channel activity which is cation selective and inactive below the predicted pK(a) of histidine. Thus, the transmembrane domain of the SH protein forms pentameric alpha-helical bundles that form cation-selective ion channels in planar lipid bilayers. Gan et al., 2008 suggest a model for this pore.

The absence of the small hydrophobic (SH) protein encoded by the human respiratory syncytial virus (hRSV) leads to viral attenuation and prevents apoptosis in infected cells. Gan et al. (2012) examined the structure of the SH protein in detergent micelles and in lipid bilayers. In detergent micelles, the TM domain is flanked N-terminally by a α-helix that forms a ring around the lumen of the pore, and C-terminally by an extended β-turn. The SH protein was found in the plasma membrane of transiently expressing HEK293 cells, which showed pH-dependent (acid-activated) channel activity. Channel activity was abolished in mutants lacking both native His residues, H22 and H51, but not when either His was present. Gan et al. (2012) proposed that the pentameric SH protein is a physiologically relevant conformation, albeit probably not the only one, in which SH contributes to RSV infection and replication.

The generalized reaction catalyzed by V-SHP is:

ions (in) ⇌ ions (out)